An enzyme

[Reaction]
* (S)-4-hydroxy-2-oxohexanoate = propanal + pyruvate

[Reactions in KEGG]
* Propanal + Pyruvate <=> 4-Hydroxy-2-oxohexanoic acid (R05298)

[Substrates]
* (S)-4-hydroxy-2-oxohexanoate

[Products]
* propanal; pyruvate

[Pathways]
* Xylene degradation (map00622)
* Steroid degradation (map00984)
* Metabolic pathways (map01100)
* Microbial metabolism in diverse environments (map01120)

Name of this enzyme: 4-hydroxy-2-oxohexanoate aldolase
EC 4.1.3.43
Class: Lyases > Carbon-carbon lyases > Oxo-acid-lyases
Systematic name: (S)-4-hydroxy-2-oxohexanoate pyruvate-lyase (propanal-forming)
Also called: BphI

[Comment]
* Requires Mn2+ for maximal activity [1,2]. The enzymes from the bacteria Burkholderia xenovorans and Thermus thermophilus also perform the reaction of EC 4.1.3.39, 4-hydroxy-2-oxovalerate aldolase [1,2,6]. The enzyme forms a bifunctional complex with EC 1.2.1.87, propanal dehydrogenase (CoA-propanoylating), with a tight channel connecting the two subunits [3,4,6].

[Orthologs]
* 4-hydroxy-2-oxovalerate/4-hydroxy-2-oxohexanoate aldolase (bphI, xylK, K18365)

[History]
* EC 4.1.3.43 created 2013

[References]
* Baker P et al. Characterization of an aldolase-dehydrogenase complex that exhibits substrate channeling in the polychlorinated biphenyls degradation pathway. Biochemistry 48:6551-8 (2009) PMID:19476337
* Wang W et al. Comparison of two metal-dependent pyruvate aldolases related by convergent evolution: substrate specificity, kinetic mechanism, and substrate channeling. Biochemistry 49:3774-82 (2010) PMID:20364820
* Baker P et al. Probing the molecular basis of substrate specificity, stereospecificity, and catalysis in the class II pyruvate aldolase, BphI. Biochemistry 50:3559-69 (2011) PMID:21425833
* Carere J et al. Investigating the molecular determinants for substrate channeling in BphI-BphJ, an aldolase-dehydrogenase complex from the polychlorinated biphenyls degradation  pathway. Biochemistry 50:8407-16 (2011) PMID:21838275
* Baker P and Seah SY. Rational design of stereoselectivity in the class II pyruvate aldolase BphI. J Am Chem Soc 134:507-13 (2012) PMID:22081904
* Baker P et al. Protein-protein interactions and substrate channeling in orthologous and chimeric aldolase-dehydrogenase complexes. Biochemistry 51:1942-52 (2012) PMID:22316175
